Regulated entity: MYH2
Type: protein
Organism: Homo sapiens
Identifier: Q9UKX2
Protein name: Myosin-2

Curated causal relations that act on it:
- ANGPT1 (Angiopoietin-1) increases the expression of MYH2 by transcriptional regulation (indirect).
  Evidence (PMID 26042050; Mus musculus, myoblast): Exogenous Ang-1 enhanced myogenic (MyoD and Myogenin) mRNA in differentiating myoblasts and increased myosin heavy chain protein.
- MEF2A (Myocyte-specific enhancer factor 2A) increases the expression of MYH2 by transcriptional regulation.
  Evidence (PMID 15728583; Mus musculus, skeletal muscle): Myocyte enhancer factor-2 and serum response factor binding elements regulate fast Myosin heavy chain transcription in vivo. We show that the upstream promoter region of the gene most abundantly expressed in mouse skeletal muscles, IIb MyHC, retains binding activity and transcriptional activation for three positive transcription factors, the serum response factor, Oct-1, and myocyte enhancer factor-2, whereas the other two genes (IIa and IId/x) have nucleotide substitutions in these sites that reduce binding and transcriptional activation
- MEF2C (Myocyte-specific enhancer factor 2C) increases the expression of MYH2 by transcriptional regulation.
  Evidence (PMID 15728583; Mus musculus, skeletal muscle): Myocyte enhancer factor-2 and serum response factor binding elements regulate fast Myosin heavy chain transcription in vivo. We show that the upstream promoter region of the gene most abundantly expressed in mouse skeletal muscles, IIb MyHC, retains binding activity and transcriptional activation for three positive transcription factors, the serum response factor, Oct-1, and myocyte enhancer factor-2, whereas the other two genes (IIa and IId/x) have nucleotide substitutions in these sites that reduce binding and transcriptional activation
- MEF2D (Myocyte-specific enhancer factor 2D) increases the expression of MYH2 by transcriptional regulation.
  Evidence (PMID 15728583; Mus musculus, skeletal muscle): Myocyte enhancer factor-2 and serum response factor binding elements regulate fast Myosin heavy chain transcription in vivo. We show that the upstream promoter region of the gene most abundantly expressed in mouse skeletal muscles, IIb MyHC, retains binding activity and transcriptional activation for three positive transcription factors, the serum response factor, Oct-1, and myocyte enhancer factor-2, whereas the other two genes (IIa and IId/x) have nucleotide substitutions in these sites that reduce binding and transcriptional activation
- POU2F1 (POU domain, class 2, transcription factor 1) increases the expression of MYH2 by transcriptional regulation.
  Evidence (PMID 15728583; Mus musculus, skeletal muscle): Myocyte enhancer factor-2 and serum response factor binding elements regulate fast Myosin heavy chain transcription in vivo. We show that the upstream promoter region of the gene most abundantly expressed in mouse skeletal muscles, IIb MyHC, retains binding activity and transcriptional activation for three positive transcription factors, the serum response factor, Oct-1, and myocyte enhancer factor-2, whereas the other two genes (IIa and IId/x) have nucleotide substitutions in these sites that reduce binding and transcriptional activation
- TEK (Angiopoietin-1 receptor) increases the expression of MYH2 by transcriptional regulation (indirect).
  Evidence (PMID 26042050; Mus musculus, myoblast): the effects of the angiopoietins are not specific for vascular endothelial cells, as their receptors (Tie1, Tie2) are known to be expressed in hematopoietic cells and they have also recently been shown to be expressed in skeletal muscle cellsExogenous Ang-1 enhanced myogenic (MyoD and Myogenin) mRNA in differentiating myoblasts and increased myosin heavy chain protein.